Ligand: ERVH48-1
Organism: Homo sapiens
Protein name: Suppressyn

Receptors in cell-cell communication lists:
1. SLC1A5 (Neutral amino acid transporter B(0)): listed by CellPhoneDB v5, ConnectomeDB2025, OmniPath ligrecextra; ligand-receptor; PMID 23492904